Type: protein
Organism: Homo sapiens

Curated causal relations that act on it:
Ub:E2 (complex: E2 conjugating enzyme, Ubiquitin) up-regulates the activity of [this protein] by ubiquitination.
  Evidence (PMID 34199813; Homo sapiens): The ubiquitination process is mediated sequentially by three classes of enzymes consisting of a Ub-activating enzyme E1, a Ub-conjugating enzyme E2, and a Ub ligase E3. Ub is first activated by E1 in an adenosine 5′-triphosphate (ATP)-dependent manner t

Regulated entity: LRSAM1
Identifier: Q6UWE0
Protein name: E3 ubiquitin-protein ligase LRSAM1